CPD-5165 (cpd24558) in ModelSEED biochemistry

formula C132H218N2O47P2, charge -2, mass 2646.0; SMILES CC(=O)N[C@H]1[C@H](O[C@H]2[C@H](O)[C@@H](NC(C)=O)[C@@H](OP(=O)([O-])OP(=O)([O-])OCCC(C)CC/C=C(/C)CC/C=C(/C)CC/C=C(/C)CC/C=C(/C)CC/C=C(/C)CC/C=C(/C)CC/C=C(/C)CC/C=C(/C)CC/C=C(/C)CC/C=C(/C)CC/C=C(/C)CC/C=C(/C)CC/C=C(\C)CC/C=C(\C)CCC=C(C)C)O[C@@H]2CO)O[C@H](CO)[C@@H](O[C@@H]2O[C@H](CO[C@H]3O[C@H](CO)[C@@H](O)[C@H](O[C@H]4O[C@H](CO)[C@@H](O)[C@H](O)[C@@H]4O)[C@@H]3O)[C@@H](O)[C@H](O[C@H]3O[C@H](CO)[C@@H](O)[C@H](O)[C@@H]3O[C@H]3O[C@H](CO)[C@@H](O)[C@H](O)[C@@H]3O[C@H]3O[C@H](CO)[C@@H](O)[C@H](O)[C@@H]3O)[C@@H]2O)[C@@H]1O; InChIKey IOYSGTVJJKIUCN-JAOMFSNQSA-L

Synonyms: a (mannosyl)6-(N-acetylglucosaminyl)2-diphosphodolichol; an {alpha-D-mannosyl-(1->2)-alpha-D-mannosyl-(1->2)-alpha-D-mannosyl-(1->3)-[alpha-D-mannosyl-(1->3)-alpha-D-mannosyl-(1,6)]-beta-D-mannosyl-(1->4)-N-acetyl-beta-D-glucosaminyl-(1->4)-N-acetyl-D-glucosaminyl}diphosphodolichol; {alpha-D-mannosyl-(1->2)-alpha-D-mannosyl-(1->2)-alpha-D-mannosyl-(1->3)-[alpha-D-mannosyl-(1->3)-alpha-D-mannosyl-(1,6)]-beta-D-mannosyl-(1->4)-N-acetyl-beta-D-glucosaminyl-(1->4)-N-acetyl-D-glucosaminyl}diphosphodolichol

MetaCyc CPD-5165

Formed in:
- CPD-171 + CPD-5164 <=> H+ + CPD-5165 + DOLICHOLP (rxn24087, EC 2.4.1.258)
Consumed in:
- CPD-171 + CPD-5165 <=> H+ + CPD-5166 + DOLICHOLP (rxn24089, EC 2.4.1.259)